Regulon: LexA regulon
Organism: Azospirillum sp. B510
Source: RegPrecise 3
Regulator type: Transcription factor
Regulation mode: repressor
Size: 6 genes in 6 operons
Method: comparative genomics reconstruction; positions are relative to the first gene's start codon
Biological process: SOS response
Effector: DNA damage
Regulator family: LexA
Regulator locus tag: AZL_016060
Regulog: LexA - Rhodospirillales

Regulated operons:
Operon PF04055
  Site: GTTCACTTTACGTTC at -41 (score 5)
  PF04055 (AZL_026530): Radical SAM domain protein
Operon recA
  Site: GAACGCACCGGAAAC at -103 (score 0.2)
  recA (AZL_012130): Recombinase A
Operon lexA
  Site: GAACCAAACTAGAAC at -74 (score 0.8)
  lexA (AZL_016060): SOS-response repressor and protease LexA (EC 3.4.21.88)
Operon uvrA
  Site: GAACACACCATGAAC at -9 (score 1.7)
  uvrA (AZL_014850): Excinuclease ABC subunit A
Operon parC
  Site: GAACGTTACGCGAAC at -56 (score 1.3)
  parC (AZL_018280): Topoisomerase IV subunit A (EC 5.99.1.-)
Operon dnaB
  Site: GTTCCCGTTCCGTTT at -33 (score 4.3)
  dnaB (AZL_e01730): Replicative DNA helicase (EC 3.6.1.-)
